Causal activity model. Organism: Homo sapiens.

1. NAD-dependent protein lysine deacetylase activity, enabled by SIRT1 [direct assay: PMID 32538779]
   input: SIRT6 [PMID 32538779]
   part of: positive regulation of double-strand break repair [PMID 32538779]
   directly positively regulates (+) step 2 (SIRT6 damaged DNA binding) [direct assay: PMID 32538779]
2. damaged DNA binding, enabled by SIRT6 [direct assay: PMID 31995034, PMID 32538779]
   occurs in: site of double-strand break [PMID 31995034, PMID 32538779]
   part of: positive regulation of double-strand break repair [PMID 31995034, PMID 32538779]
   directly positively regulates (+) step 3 (SIRT6 DNA damage sensor activity) [direct assay: PMID 31995034, PMID 32538779]
3. DNA damage sensor activity, enabled by SIRT6 [direct assay: PMID 31995034, PMID 32538779]
   occurs in: site of double-strand break [PMID 31995034, PMID 32538779]
   part of: positive regulation of double-strand break repair [PMID 31995034, PMID 32538779]
   directly positively regulates (+) step 4 (SIRT6 histone H3K56 deacetylase activity, NAD-dependent) [direct assay: PMID 31995034, PMID 32538779]
4. histone H3K56 deacetylase activity, NAD-dependent, enabled by SIRT6 [direct assay: PMID 23911928]
   occurs in: site of double-strand break [PMID 23911928]
   part of: positive regulation of double-strand break repair [PMID 23911928]

Gene products: SIRT1, SIRT6

Model: DNA damage sensor activity of SIRT6 and its regulation by SIRT1 (Human)